all-trans-farnesol biosynthesis

Organisms with evidence: Zea mays, Zea mays
Source: PlantCyc 17.0

Identifier: PWY-6859
Pathway class: Sesquiterpenoid Biosynthesis
Expected taxonomic range: Eukaryota
References: PMID 21395888, 12481088, 20807998, 16484724

Summary:
Background There is growing interest in biologically produced compounds with properties similar to petroleum-derived diesel. Isoprenoid compounds are suitable for direct substitution of diesel fuels or as additives to improve the cetane number of diesel blends (cetane number is a measurement of the combustion quality of of diesel fuels, it is analagous to the octane number for gasoline). Biodiesel has both disadvantages and advantages compared to petroleum diesel. The disadvantages include biodiesel having poorer cold weather characteristics, producing higher nitrous oxide emissions and a greater ability to oxidize. The advantages include biodiesel being derived from a renewable source, having a lower sulfur content and hence lower oxidized sulfur emissions, increased lubricity and lower carbon monoxide emssions. Isoprenoid compounds are derived from isopentenyl pyrophosphate (IPP) and dimethyl alleyl diphosphate (DMAPP). These two compounds can be derived from two distinct pathways: the mevalonate pathway I (MVA) and the methylerythritol phosphate pathway (MEP), also known as deoxyxylulose pathway. Energetically, the MVA pathway is more favorable than the MEP pathway as illustrated by the following stoichiometry: MVA pathway: 1.5 glucose ---> IPP + 4CO2 + 8 [H] MEP pathway: 1 glucose ---> 3 ATP + 2[H] ---> IPP + CO2 + ADP The MVA pathway does not require an input of ATP and generates protons which can be used to generate ATP. When engineering microbes to overproduce certain isoprenoid compounds, it is important to consider the energetics of these two pathways. About this Pathway "Isopentenyl diphosphate (IPP) and dimethylallyl diphosphate (DMAPP) are both derived from either the MVA or MEP pathways. These compounds are precursors to E,E farnesyl diphosphate, an intermediate in farnesol biosynthesis. Farnesol is a putative diesel fuel [PMID 16484724]. A soluble form of phosphatase was identified in Saccharomyces cerevisiae, which is capable of converting farnesyl diphosphate (FPP) to E,E-farnesol [PMID 16484724]. N-terminal sequence analysis of the purified FPP phosphatase revealed it was a truncated form of alkaline phosphatase, Pho8 lacking 62 amino acids from the N-terminus. FPP can also be converted to farnesane, another valuable diesel fuel, but this does not occur naturally in a biological system.

Steps:
1. 3-methylbut-3-en-1-yl pyrophosphate <=> prenyl pyrophosphate (EC 5.3.3.2; IPPISOM-RXN)
   enzyme: isopentenyl diphosphate isomerase [Arabidopsis thaliana], encoded by IPP2 (AT3G02780); evidence: PMID 9484444, 18303110. Note: The Arabidopsis thaliana IPP2 gene was heterologously expressed in E. coli. Clarified crude extracts containing IPP2 were shown to possess isopentenyl diphosphate (IPP) isomerase activity, well above background levels. This enzyme allows for the interconversion of IPP with dimethylallyldiphosphate (DMAPP). There is genetic evidence that this protein functions in the mevalonate pathway I (eukaryotes and bacteria) but not the MEP biosynthetic pathway.
   enzyme: isopentenyl-diphosphate delta-isomerase [Arabidopsis thaliana], encoded by IPP2 (AT3G02780); evidence: PMID 9484444, 18303110. Note: The Arabidopsis thaliana IPP2 gene was heterologously expressed in E. coli. Clarified crude extracts containing IPP2 were shown to possess isopentenyl diphosphate (IPP) isomerase activity, well above background levels. This enzyme allows for the interconversion of IPP with dimethylallyldiphosphate (DMAPP). There is genetic evidence that this protein functions in the mevalonate pathway I (eukaryotes and bacteria) but not the MEP biosynthetic pathway.
   enzyme: isopentenyl pyrophosphate isomerase [Capsicum annuum], gene not recorded. Note: The enzyme was isolated by affinity chromatography and purified to homogeneity from Capsicum chromoplasts. In chromoplasts, this protein behaves as an intergral component of the phytoene synthase complex involved in superpathway of carotenoid biosynthesis in plants. The enzyme is devoid of prenyltransferase activity.
   enzyme: isopentenyl diphosphate isomerase [Arabidopsis thaliana], encoded by IPP1 (AT5G16440); evidence: PMID 9484444, 18303110. Note: The Arabidopsis thaliana IPP1 gene was heterologously expressed in E. coli. Clarified crude extracts containing IPP1 were shown to possess isopentenyl diphosphate (IPP) isomerase activity, well above background levels. This enzyme allows for the interconversion of IPP with dimethylallyldiphosphate (DMAPP). There is genetic evidence that this protein functions in the mevalonate pathway I (eukaryotes and bacteria) but not the MEP biosynthetic pathway.
   enzyme: isopentenyl-diphosphate delta-isomerase [Arabidopsis thaliana], encoded by IPP1 (AT5G16440); evidence: PMID 9484444, 18303110. Note: The Arabidopsis thaliana IPP1 gene was heterologously expressed in E. coli. Clarified crude extracts containing IPP1 were shown to possess isopentenyl diphosphate (IPP) isomerase activity, well above background levels. This enzyme allows for the interconversion of IPP with dimethylallyldiphosphate (DMAPP). There is genetic evidence that this protein functions in the mevalonate pathway I (eukaryotes and bacteria) but not the MEP biosynthetic pathway.
   follows step 2
2. prenyl pyrophosphate + 3-methylbut-3-en-1-yl pyrophosphate => geranyl pyrophosphate + pyrophosphate (EC 2.5.1.1; GPPSYN-RXN)
   enzyme: dimethylallyltranstransferase [Arabidopsis thaliana], encoded by FPS1 (AT5G47770); evidence: PMID 8631820, 7858223. Note: The Arabidopsis thaliana gene FPS1 was shown to complement the mutant phenotype of the Saccharomyces cerevisiae mutant strain CC25 which bears a leaky mutation (erg20) preventing the condensation of GPP with IPP to form FPP, resulting in a lethal phenotype. The complementation experiment therefore demonstrates the ability of FPS to catalyze the conversion of GPP into FPP. Moreover, the Arabidopsis gene was also able to complement another S. cerevisiae mutant strain (DD163) where the FPP synthase gene was fully disrupted, showing that the FPS1 catalyzes both IPP condensation steps.
   enzyme: geranylpyrophosphate synthase [Arabidopsis thaliana], encoded by GPPS (AT2G34630); evidence: PMID 11069698. Note: The Arabidopsis thaliana protein encoded by the GPPS gene was expressed in E. coli. Extracts of the bacteria recombinantly expressing the heterologous protein were shown to catalyze the condensation of DMAPP and IPP into GPP. The protein fused to the reporter GFP was shown to localize in the chloroplasts of Arabidopsis leaves. The enzyme was not able to accept any other allylic diphosphate substrates (GPP, FPP, GGPP) for prenyl condensation.
   enzyme: geranyl pyrophosphate synthase [Capsicum annuum], encoded by GGPS1-C; located in plastid; evidence: PMID 1303794, 7888631. Note: The enzyme was isolated by affinity chromatography and purified to homogeneity from Capsicum chromoplasts. It is a homodimeric enzyme. In chromoplasts, this protein behaves as an integral component of the phytoene synthase complex involved in superpathway of carotenoid biosynthesis in plants. The enzyme is devoid of isopentenyl pyrophosphate isomerase activity.
   enzyme: Z,Z-farnesyl pyrophosphate synthase [Solanum habrochaites], encoded by zFPS; evidence: PMID 19155349. Note: A cDNA clone was isolated from the glandular trichomes of Wild tomato Solanum habrochaites. The cDNA encodes a protein that can catalyze the conversion of 3-methylbut-3-en-1-yl pyrophosphate and prenyl pyrophosphate into (2Z,6Z)-farnesyl pyrophosphate. This gene bears homology to kaurene synthases and co-segrgates with SBS (santalene and bergamotene synthase). It is specifically expressed in the trichomes.
   enzyme: geranyl diphosphate synthase [Clarkia breweri], encoded by G-15940; evidence: PMID 11848932, 15031409. Note: GPP synthase (GPPS) catalyzes the synthesis of the C10 monoterpene geranyl diphosphate (GPP) from the C5 compounds isopentenyl diphosphate and dimethylallyl diphosphate. Clarkia breweri has a floral scent rich in monoterpenes and possesses a heterodimeric GPPS similar to the one reported from Mentha x piperita (peppermint). A cDNA encoding the small subunit of the enzyme was isolated from Clarkia breweri and shown to have 45% amino acid sequence identity to the Mentha x piperita GPPS small subunit. The Clarkia breweri small subunit was coexpressed with the large subunit from Mentha x piperita and had geranyl diphosphate synthase activity.
   enzyme: geranyl pyrophosphate synthase [Hevea brasiliensis], encoded by hbgg; evidence: PMID 12531482. Note: A cDNA of Hevea brasiliensis (hggp) was shown to encode for a protein with geranylgeranyl diphosphate synthase activity (GGPP synthase). The protein, expressed in E.coli and purified, has a broad pH profile with a wide optimum range around 8-9. The enzyme is inactive when assayed in metal-free buffer, and the activity is recovered upon addition of Mg2+ or Mn2+ to the reaction mixture (optima: 5 mM and 0.1 mM, respectively). The enzyme is predicted to be targeted to the chloroplast although this assertion has not been experimentally verified.
   enzyme: geranyl pyrophosphate synthase [Mentha x piperita], gene not recorded; inhibited by alendronate, pamidronate, zoledronate (competitive), herbicide 14A, minodronate (competitive), risedronate; evidence: PMID 11733504, 10557273, 14725857. Note: A protein complex with geranylpyrophosphate synthase (GPPS) activity isolated from peppermint (Mentha x piperita) is composed of two subunits: a large subunit resembling geranylgeranyl pyrophosphate synthases, and a small subunit that does not resemble any known prenyltransferases. Neither subunit is active in prenyltransfer catalysis when expressed alone ). The complex was inactive with GPP or farnesyl pyrophosphate (FPP) as cosubstrates and was therefore devoid of FPP and GGPP synthase activity. Although the complex was initially characterized as a heterodimer, a recent study has shown that most (~ 70%) of the catalytic activity coelutes with a heterotetramer (dimer of the heterodimeric form) whilst the heterodimer accounts for the remaining activity (~ 30%). A number of hybrid complexes were generated using the small subunit of GPPS with geranylgeranyldiphosphate synthases from Taxus Canadensis and Abies grandis (which normally forms homodimers). In both cases, the presence of the GPPS small subunit conferred the ability to the hybrid complexes to catalyze mostly the production of GPP from DMAPP and IPP, suggesting that the small subunit serves to bind to and constrict the GGPPS active site cavity, thereby restricting the ability to conduct elongation beyond the C10 stage.
   enzyme: dimethylallyltranstransferase [Artemisia annua], encoded by FPS1. Note: Catalyzes the sequential condensation of isopentenyl pyrophosphate with dimethylallyl pyrophosphate to form geranylpyrophosphate which leads to the final product farnesyl pyrophosphate.
   enzyme: dimethylallyltranstransferase [Arabidopsis thaliana], encoded by FPS2 (AT4G17190); evidence: PMID 8631820
3. geranyl pyrophosphate + 3-methylbut-3-en-1-yl pyrophosphate => (2E,6E)-farnesyl pyrophosphate + pyrophosphate (EC 2.5.1.10; FPPSYN-RXN)
   enzyme: geranyltranstransferase [Arabidopsis thaliana], encoded by FPS1 (AT5G47770); evidence: PMID 8631820, 7858223. Note: The Arabidopsis thaliana gene FPS1 was shown to complement the mutant phenotype of the Saccharomyces cerevisiae mutant strain CC25 which bears a leaky mutation (erg20) preventing the condensation of GPP with IPP to form FPP, resulting in a lethal phenotype. The complementation experiment therefore demonstrates the ability of FPS to catalyze the conversion of GPP into FPP. Moreover, the Arabidopsis gene was also able to complement another S. cerevisiae mutant strain (DD163) where the FPP synthase gene was fully disrupted, showing that the FPS1 catalyzes both IPP condensation steps.
   enzyme: farnesyl pyrophosphate synthase [Capsicum annuum], encoded by GGPS1-C; located in plastid; evidence: PMID 1303794, 7888631. Note: The enzyme was isolated by affinity chromatography and purified to homogeneity from Capsicum chromoplasts. It is a homodimeric enzyme. In chromoplasts, this protein behaves as an integral component of the phytoene synthase complex involved in superpathway of carotenoid biosynthesis in plants. The enzyme is devoid of isopentenyl pyrophosphate isomerase activity.
   enzyme: farnesyl diphosphate synthase [Solanum lycopersicum], encoded by LeFPS1 (SGN-U313326); evidence: PMID 10938353. Note: A cDNA was isolated from young tomato (Solanum lycopersicum) fruits. The cDNA was cloned and expressed in Escherichia coli where it was tested for farnesyl pyrophosphate synthetase activity in the prescence of geranyl diphosphate and isopentenyl diphosphate. The enzyme catalyzed the formation of farnesol. The molecular weight was determined at 39 kDa. This enzyme is involved in sterol and sesuiterperpene synthesis.
   enzyme: farnesyl diphosphate synthase [Ginkgo biloba], encoded by FPS; evidence: PMID 15528989. Note: The Ginkgo biloba gene FPS was shown to complement the mutant phenotype of the Saccharomyces cerevisiae mutant strain CC25 which bears a leaky mutation (erg20) preventing the condensation of GPP with IPP to form FPP, resulting in a lethal phenotype. The complementation experiment therefore demonstrates the ability of FPS to catalyze the conversion of GPP into FPP. Although it is postulated that the enzyme also catalyzes EC reaction 2.5.1.1, this has not been experimentally proven. The protein was postulated to be cytosolic.
   enzyme: farnesyl pyrophosphate synthase [Hevea brasiliensis], encoded by hbgg; evidence: PMID 12531482. Note: A cDNA of Hevea brasiliensis (hggp) was shown to encode for a protein with geranylgeranyl diphosphate synthase activity (GGPP synthase). The protein, expressed in E.coli and purified, has a broad pH profile with a wide optimum range around 8-9. The enzyme is inactive when assayed in metal-free buffer, and the activity is recovered upon addition of Mg2+ or Mn2+ to the reaction mixture (optima: 5 mM and 0.1 mM, respectively). The enzyme is predicted to be targeted to the chloroplast although this assertion has not been experimentally verified.
   enzyme: geranyltranstransferase [Arabidopsis thaliana], encoded by FPS2 (AT4G17190); evidence: PMID 8631820
4. (2E,6E)-farnesyl pyrophosphate + H2O => (2E,6E)-farnesol + pyrophosphate (EC 3.1.7.6; RXN-8617)
   enzyme: (E,E,)-farnesol synthase [Zea mays], encoded by TPS1; evidence: PMID 12481088. Note: The TPS1 gene was isolated from a maize EST library based on sequence similarities with terpene synthases from other species. This gene was characterized by heterologous expression in Escherichia coli where it was shown to encode a terpene synthase. The bacterial extract containing the heterologous protein was incubated in the presence of geranyl diphosphate, (2E,6E)-farnesyl diphosphate and geranylgeranyl diphosphate. The enzyme did not accept geranylgeranyl diphosphate as substrate. In the presence of (2E,6E)-farnesyl diphosphate, the enzyme produces three acyclic sesquiterpenes: (2E,6E)-farnesol (45%), (3R,6E)-nerolidol (29%) and (E)-β-farnesene (26%). In the presence of geranyl diphosphate, the enzyme produces two acyclic monoterpenes: (3R)-linalool and geraniol. A chiral analysis of linalool showed that it was almost exclusively in its (3R)-enantiomeric form. Divalent cations are required for activity. Mg2+ and Mn2+ ions gave substantial activity (the highest activity was obtained with Mg2+ at 5 mM). The respective Km values for Mg2+ and Mn2+ are 470 and 26 μM.

Genes (12): IPP2, IPP1, FPS1, GPPS, GGPS1-C, zFPS, G-15940, hbgg, FPS2, LeFPS1, FPS, TPS1
